# SNRPF
Type: protein
Organism: Homo sapiens
Identifier: P62306
Protein name: Small nuclear ribonucleoprotein F

Targets:
- SNRPF is a component of U1 snRNP complex (complex). PMID 30765414
- SNRPF is a component of U2 snRNP complex (complex). PMID 30765414
- SNRPF is a component of U4/U6.U5 snRNP complex (complex). PMID 30765414